EC 4.3.1.2: methylaspartate ammonia-lyase (BRENDA) (part 1 of 3)
Reaction: L-threo-3-methylaspartate = mesaconate + NH3
Class: Lyases > Carbon-nitrogen lyases > Ammonia-lyases
Synonyms: beta-methylaspartase, 3-methylaspartase, ammonia-lyase, methylaspartate, 3-methyl-L-aspartic acid ammonia-lyase, threo-3-methyl-L-aspartate ammonia-lyase, threo-3-methylaspartase ammonia-lyase, 3-methylaspartate ammonia-lyase, MAL, methylaspartate ammonia-lyase, 3-methylaspartate ammonia lyase, methylaspartate ammonia lyase, Ch-MAL
BRENDA pathways: glutamate and glutamine metabolism; methylaspartate cycle
KEGG pathways: Alanine, aspartate and glutamate metabolism; C5-Branched dibasic acid metabolism; Glyoxylate and dicarboxylate metabolism; Microbial metabolism in diverse environments
MetaCyc pathways: L-aspartate degradation II (aerobic); L-aspartate degradation III (anaerobic); L-glutamate degradation II; L-glutamate degradation VI (to pyruvate); methylaspartate cycle; superpathway of L-aspartate and L-asparagine biosynthesis

Protein:
- Citrobacter freundii YG-0504, Clostridium tetanomorphum, Morganella morganii YG-0601, Bacterium cadaveris, Clostridium tetanomorphum H1 / ATCC 15920, Morganella morganii, Escherichia coli, Fusobacterium varium, Citrobacter amalonaticus [Kato 1997, Hanson 1972, Bright 1960, Bright 1967, Hsiang 1969, Akhtar 1980, Botting 1988a, Botting 1988b, Goda 1992, Botting 1992, Kato 1995a, Kato 1995b, Gulzar 1997, Gani 1999, Winkler 1967, Botting 1987, Akhtar 1987b, Asuncion 2001, Pollard 1999, Asuncion 2002, Bearne 2001, Levy 2002, Asano 2004, Lee 2007, Ramezani 2011]
- further papers [Ni 2020]
- ATCC 15920; Clostridium tetanomorphum [Akhtar 1987a, Botting 1988a, Botting 1988b, Goda 1992, Botting 1992, Gani 1999]
- ATCC 8501; Fusobacterium varium [Potrykus 2007]
- Citrobacter sp. strain YG-0504; Citrobacter freundii [Kato 1995b]
- IAM 1133; Raoultella planticola, Raoultella planticola IAM 1133 [Kato 1997]
- IFO 13545; IFO 13539; TPU 0011; IFO 13546; Citrobacter freundii [Kato 1997]
- JCM 1658; Citrobacter koseri JCM 1658 [Kato 1997]
- JCM 1659; Citrobacter koseri JCM 1659 [Kato 1997]
- JCM 1659; JCM 1658; Citrobacter koseri [Kato 1997]
- NCIMB 10466; Morganella morganii NCIMB 10466 [Kato 1997]
- NCIMB 11547; Clostridium tetanomorphum, Clostridium tetanomorphum NCIMB 11547 [Kato 1995a, Kato 1995b, Kato 1998]
- NCIMB 232; Morganella morganii NCIMB 232 [Kato 1997]
- NCIMB 9525; Morganella morganii NCIMB 9525 [Kato 1997]
- NCTC 1707; NCTC 2815; NCIMB 232; NCTC 10011; NCIMB 9525; NCTC 5845; NCIMB 10466; IFO 3168; NCTC 2818; NCTC 11354; NCTC 12028; IFO 3848; NCTC 10375; NCTC 7381; Morganella morganii [Kato 1997]
- TPU 0011; Citrobacter freundii TPU 0011 [Kato 1997]
- TPU 6323; Citrobacter amalonaticus TPU 6323 [Kato 1998]
- TPU 6323; YG-1002; Citrobacter amalonaticus [Kato 1998]
- YG-0601; Morganella morganii, Morganella morganii YG-0601 [Asano 2004]
- YG-1002; Citrobacter amalonaticus, Citrobacter amalonaticus YG-1002 [Kato 1995a, Kato 1998, Asano 2004]
- YG.0504; Citrobacter freundii, Citrobacter freundii YG.0504 [Asano 2004]
- formerly Escherichia coli; Citrobacter amalonaticus, Citrobacter amalonaticus YG-1002 [Kato 1997]
- CHY_0484 (Q3AEU2); Carboxydothermus hydrogenoformans [Raj 2012a]
- Q05514; Clostridium tetanomorphum [Raj 2009, PuthanVeetil 2013, Raj 2013, Raj 2012b, Abidin 2018]

Reaction and mechanism:
- L-threo-3-methylaspartate = mesaconate + NH3 (carbon mechanism); Bacterium cadaveris, Clostridium tetanomorphum [Hanson 1972, Botting 1992, Gani 1999, Botting 1987]
- L-threo-3-methylaspartate = mesaconate + NH3 (kinetic mechanism); Clostridium tetanomorphum [Botting 1992]
- L-threo-3-methylaspartate = mesaconate + NH3 (mechanism); Clostridium tetanomorphum, Citrobacter amalonaticus, Citrobacter freundii, Morganella morganii, Raoultella planticola, Citrobacter koseri [Kato 1997, Bright 1967, Akhtar 1980, Botting 1988a, Botting 1988b, Goda 1992, Gani 1999]
- L-threo-3-methylaspartate = mesaconate + NH3 (stereochemical mechanism); Clostridium tetanomorphum, Escherichia coli, Bacterium cadaveris [Akhtar 1987a, Botting 1988a, Gulzar 1997, Akhtar 1987b]

Natural substrates and products:
- ammonia is the natural nucleophile for the enzyme; Escherichia coli [Gulzar 1997]
- enzyme is associated with an anaerobic degradation of the (S)-glutamic acid in obligat anaerobes; Clostridium tetanomorphum, Clostridium tetanomorphum NCIMB 11547 [Kato 1995b]
- enzyme is involved in the catabolic pathway for glutamate; Clostridium tetanomorphum, Clostridium tetanomorphum H1 / ATCC 15920 [Goda 1992, Botting 1992]
- L-erythro-3-methylaspartate <=> mesaconate + NH3 (i.e. (2S,3R)-3-methylaspartate, slow syn elimination); Clostridium tetanomorphum [Asuncion 2001]
- L-threo-3-methylaspartate -> ?; Clostridium tetanomorphum, Citrobacter freundii, Morganella morganii, Raoultella planticola, Citrobacter koseri, Citrobacter amalonaticus, Citrobacter amalonaticus YG1002, Citrobacter amalonaticus YG-1002, Citrobacter freundii YG-0504, Morganella morganii YG-0601, Citrobacter freundii TPU 0011, Citrobacter koseri JCM 1659, Citrobacter koseri JCM 1658, Morganella morganii NCIMB 232, Morganella morganii NCIMB 9525, Morganella morganii NCIMB 10466, Raoultella planticola IAM 1133, Bacterium cadaveris, Clostridium tetanomorphum H1 / ATCC 15920, Escherichia coli, Citrobacter amalonaticus TPU 6323, Clostridium tetanomorphum NCIMB 11547 [Kato 1997, Hanson 1972, Bright 1960, Bright 1967, Hsiang 1969, Akhtar 1980, Akhtar 1987a, Botting 1988a, Botting 1988b, Goda 1992, Botting 1992, Kato 1995a, Kato 1995b, Gulzar 1997, Kato 1998, Gani 1999, Winkler 1967, Botting 1987, Akhtar 1987b]
- L-threo-3-methylaspartate -> mesaconate + NH3 (the enzyme is part of a catabolic pathway for L-glutamate); Clostridium tetanomorphum [Abidin 2018]
- L-threo-3-methylaspartate <=> mesaconate + NH3; Clostridium tetanomorphum, Clostridium tetanomorphum H1 / ATCC 15920, Fusobacterium varium, Citrobacter amalonaticus [Gani 1999, Asuncion 2001, Pollard 1999, Asuncion 2002, Bearne 2001, Levy 2002]

Substrates and products:
- catalytic rates for the enzymatic amination of fumarate and mesaconate are faster than the rates of the corresponding deamination reactions; Clostridium tetanomorphum [Akhtar 1987a]
- enzyme is specific for the L-configuration; Clostridium tetanomorphum [Winkler 1967]
- no reaction with aspartic acid; Citrobacter amalonaticus, Citrobacter amalonaticus YG-1002 [Asano 2004]
- (2E)-2-butylbut-2-enedioate + NH3 <=> ? (wild-type: conversion 0%, mutant L384A: conversion 59%); Clostridium tetanomorphum [Raj 2012b]
- (2E)-2-ethylbut-2-enedioate + NH3 <=> ? (wild-type: conversion 74%, mutant L384A: conversion 76%); Clostridium tetanomorphum [Raj 2012b]
- (2E)-2-hexylbut-2-enedioate + NH3 <=> ? (wild-type: conversion 0%, mutant L384A: conversion 53%); Clostridium tetanomorphum [Raj 2012b]
- (2E)-2-methylbut-2-enedioate + NH3 <=> ? (wild-type: conversion 80%, mutant L384A: conversion 75%); Clostridium tetanomorphum [Raj 2012b]
- (2E)-2-pentylbut-2-enedioate + NH3 <=> ? (wild-type: conversion 0%, mutant L384A: conversion 52%); Clostridium tetanomorphum [Raj 2012b]
- (2E)-2-phenylbut-2-enedioate + NH3 <=> ? (wild-type: conversion 0%, mutant L384A: conversion 90%); Clostridium tetanomorphum [Raj 2012b]
- (2E)-2-propylbut-2-enedioate + NH3 <=> ? (wild-type: conversion 57%, mutant L384A: conversion 67%); Clostridium tetanomorphum [Raj 2012b]
- (2R,3S)-3-chloroaspartic acid -> 2-chloro-2-butenedioic acid; Citrobacter amalonaticus, Citrobacter amalonaticus YG-1002 [Asano 2004]
- (2S)-2-hydrazinosuccinic acid -> fumarate + hydrazine; Escherichia coli [Gulzar 1997]
- (2S)-aspartate -> fumarate + NH3; Clostridium tetanomorphum [Gani 1999]
- (2S)-N,N-dimethylaspartic acid -> fumarate + dimethylamine; Escherichia coli [Gulzar 1997]
- (2S)-N-ethylaspartic acid -> fumarate + ethylamine; Escherichia coli [Gulzar 1997]
- (2S)-N-hydroxyaspartic acid -> fumarate + hydroxylamine; Escherichia coli [Gulzar 1997]
- (2S)-N-methoxyaspartic acid -> fumarate + methoxylamine; Escherichia coli [Gulzar 1997]
- (2S)-N-methylaspartic acid -> fumarate + methylamine; Escherichia coli [Gulzar 1997]
- (2S,3R)-3-ethylaspartic acid -> ?; Clostridium tetanomorphum, Clostridium tetanomorphum H1 / ATCC 15920, Citrobacter amalonaticus [Botting 1988b, Kato 1995a]
- (2S,3S)-3-ethylaspartate -> ?; Citrobacter amalonaticus [Levy 2002]
- (2S,3S)-3-ethylaspartic acid -> ?; Clostridium tetanomorphum, Citrobacter amalonaticus, Citrobacter freundii, Morganella morganii, Bacterium cadaveris, Carboxydothermus hydrogenoformans [Botting 1988b, Kato 1995a, Kato 1995b, Botting 1987, Raj 2012a]
- (2S,3S)-3-methylaspartate <=> mesaconate + NH3; Citrobacter amalonaticus, Citrobacter amalonaticus YG-1002 [Asano 2004]
- (2S,3S)-N-hydroxy-3-ethylaspartic acid -> ethylfumarate + hydroxylamine; Escherichia coli [Gulzar 1997]
- (2S,3S)-N-hydroxy-3-methylaspartic acid -> mesaconate + hydroxylamine; Escherichia coli [Gulzar 1997]
- (2S,3S)-N-methoxy-3-methylaspartic acid -> mesaconate + methoxylamine; Escherichia coli [Gulzar 1997]
- (2Z)-2-(benzyloxy)but-2-enedioate + NH3 <=> ? (wild-type: conversion 0%, mutant L384A: conversion 60%); Clostridium tetanomorphum [Raj 2012b]
- (2Z)-2-(benzylsulfanyl)but-2-enedioate + NH3 <=> ? (wild-type: conversion 0%, mutant L384A: conversion 42%); Clostridium tetanomorphum [Raj 2012b]
- (2Z)-2-(ethylsulfanyl)but-2-enedioate + NH3 <=> ? (wild-type: conversion 36%, mutant L384A: conversion 50%); Clostridium tetanomorphum [Raj 2012b]
- (2Z)-2-(phenylsulfanyl)but-2-enedioate + NH3 <=> ? (wild-type: conversion 0%, mutant L384A: conversion 34%); Clostridium tetanomorphum [Raj 2012b]
- (2Z)-2-ethoxybut-2-enedioate + NH3 <=> ? (wild-type: conversion 46%, mutant L384A: conversion 43%); Clostridium tetanomorphum [Raj 2012b]
- (2Z)-2-phenoxybut-2-enedioate + NH3 <=> ? (wild-type: conversion 0%, mutant L384A: conversion 44%); Clostridium tetanomorphum [Raj 2012b]
- (S)-aspartate -> fumarate + NH3; Fusobacterium varium [Bearne 2001]
- 2-hydrazino-3-chlorosuccinic acid -> chlorofumarate + hydrazine; Escherichia coli [Gulzar 1997]
- 2-hydrazino-3-ethylsuccinic acid -> ethylfumarate + hydrazine; Escherichia coli [Gulzar 1997]
- 2-hydrazino-3-isopropylsuccinic acid -> isopropylfumarate + hydrazine; Escherichia coli [Gulzar 1997]
- 2-hydrazino-3-propylsuccinic acid -> propylfumarate + hydrazine; Escherichia coli [Gulzar 1997]
- 3-bromoaspartate -> bromofumarate + NH3; Bacterium cadaveris, Clostridium tetanomorphum [Akhtar 1987b]
- 3-bromoaspartate -> bromofumarate + NH3 (product: during reaction, enzyme becomes inactive. This is reduced in the presence of alternative substrates); Clostridium tetanomorphum [Akhtar 1980]
- 3-chloroaspartate -> chlorofumarate + NH3; Clostridium tetanomorphum, Clostridium tetanomorphum H1 / ATCC 15920, Clostridium tetanomorphum NCIMB 11547 [Akhtar 1980, Kato 1995a, Kato 1995b, Akhtar 1987b]
- 3-chloroaspartate -> chlorofumarate + NH3 ((2R,3S)-3-chloroaspartic acid); Citrobacter amalonaticus, Citrobacter amalonaticus YG-1002, Citrobacter freundii, Morganella morganii, Morganella morganii YG-0601 [Kato 1995a, Kato 1995b]
- 3-fluoroaspartate -> fluorofumarate + NH3 (product: not a good substrate); Clostridium tetanomorphum [Akhtar 1987a]
- ? + NH4Cl -> ?; Citrobacter freundii, Morganella morganii [Kato 1995b]
- beta-ethylaspartate -> ?; Bacterium cadaveris, Clostridium tetanomorphum, Clostridium tetanomorphum H1 / ATCC 15920 [Hsiang 1969, Winkler 1967]
- beta-ethylaspartate -> ? (3-ethylaspartate); Clostridium tetanomorphum [Akhtar 1987a]
- beta-ethylaspartate -> ? (3-ethylaspartic acid); Clostridium tetanomorphum, Clostridium tetanomorphum H1 / ATCC 15920 [Botting 1988a]
- beta-isopropylaspartate -> ?; Clostridium tetanomorphum [Hsiang 1969, Winkler 1967]
- beta-propylaspartate -> ?; Clostridium tetanomorphum [Hsiang 1969]
- beta-propylaspartate -> ? (beta-n-propylaspartate); Clostridium tetanomorphum [Winkler 1967]
- citraconic acid + NH3 -> ?; Escherichia coli [Ni 2020]
- crotonic acid + NH3 -> (S)-beta-aminobutanoic acid; Escherichia coli [Ni 2020]
- erythro-3-methylaspartate -> ?; Bacterium cadaveris, Clostridium tetanomorphum, Clostridium tetanomorphum H1 / ATCC 15920 [Hanson 1972, Hsiang 1969, Botting 1988a, Goda 1992, Pollard 1999]
- erythro-3-methylaspartate -> ? ((2S,3R)-3-methylaspartic acid); Escherichia coli, Clostridium tetanomorphum, Bacterium cadaveris [Gulzar 1997, Gani 1999, Akhtar 1987b]
- erythro-3-methylaspartate -> ? (erythro-3-methyl-L-aspartate); Clostridium tetanomorphum, Clostridium tetanomorphum H1 / ATCC 15920 [Hanson 1972]
- erythro-3-methylaspartate -> ? (erythro-beta-methyl-L-aspartate); Clostridium tetanomorphum [Winkler 1967]
- erythro-3-methylaspartate -> ? (erythro-beta-methylaspartate); Clostridium tetanomorphum, Clostridium tetanomorphum H1 / ATCC 15920 [Hsiang 1969]
- ethylfumarate + NH3 -> ?; Clostridium tetanomorphum, Citrobacter amalonaticus, Citrobacter amalonaticus YG-1002, Clostridium tetanomorphum H1 / ATCC 15920, Clostridium tetanomorphum NCIMB 11547, Citrobacter freundii, Morganella morganii, Morganella morganii YG-0601, Carboxydothermus hydrogenoformans [Akhtar 1987a, Botting 1988a, Kato 1995a, Kato 1995b, Raj 2012a]
- fumarate + NH3 -> ?; Carboxydothermus hydrogenoformans [Raj 2012a]
- fumarate + NH3 <=> L-aspartate; Escherichia coli [Ni 2020]
- hydrazino-3-methylsuccinic acid -> mesaconate + hydrazine; Escherichia coli [Gulzar 1997]
- iso-propylfumarate + NH3 -> ?; Clostridium tetanomorphum [Akhtar 1987a, Botting 1988a]
- itaconic acid + NH3 -> ?; Escherichia coli [Ni 2020]
- L-aspartate -> fumarate + NH3; Clostridium tetanomorphum, Clostridium tetanomorphum H1 / ATCC 15920 [Hsiang 1969, Winkler 1967]
- L-aspartate -> fumarate + NH3 ((2S)-aspartate); Clostridium tetanomorphum, Clostridium tetanomorphum H1 / ATCC 15920 [Akhtar 1980, Goda 1992, Botting 1992, Gani 1999, Akhtar 1987b]
- L-aspartate -> fumarate + NH3 ((2S)-aspartate; product: amination 1.8 times faster than the amination of mesaconate); Clostridium tetanomorphum, Clostridium tetanomorphum H1 / ATCC 15920 [Botting 1988b]
- L-aspartate -> fumarate + NH3 ((2S,3R) [3-3H]aspartic acid); Bacterium cadaveris, Clostridium tetanomorphum [Botting 1987]
- L-aspartate -> fumarate + NH3 ((2S,3R) [3-3H]aspartic acid; product: amination 1.8 times faster than the amination of mesaconate); Clostridium tetanomorphum, Clostridium tetanomorphum H1 / ATCC 15920 [Botting 1988b]
- L-aspartate -> fumarate + NH3 (rate of deamination 100 times slower than that of L-threo-3-methylaspartate); Clostridium tetanomorphum, Clostridium tetanomorphum H1 / ATCC 15920 [Botting 1988a]
- L-aspartate <=> fumarate + NH3; Escherichia coli [Ni 2020]
- L-erythro-3-methylaspartate -> mesaconate + NH3 (i.e. (2S,3R)-3-methylaspartate, slow syn elimination); Clostridium tetanomorphum [Gani 1999, Asuncion 2001]
- L-threo-3-methylaspartate -> mesaconate + NH3; Fusobacterium varium [Potrykus 2007]
- L-threo-3-methylaspartate -> mesaconate + NH3 ((2S,3S)-3-methylaspartic acid); Clostridium tetanomorphum, Citrobacter freundii, Morganella morganii, Raoultella planticola, Citrobacter koseri, Citrobacter amalonaticus, Citrobacter amalonaticus YG1002, Citrobacter amalonaticus YG-1002, Citrobacter freundii YG-0504, Morganella morganii YG-0601, Citrobacter freundii TPU 0011, Citrobacter koseri JCM 1659, Citrobacter koseri JCM 1658, Morganella morganii NCIMB 232, Morganella morganii NCIMB 9525, Morganella morganii NCIMB 10466, Raoultella planticola IAM 1133, Clostridium tetanomorphum H1 / ATCC 15920, Clostridium tetanomorphum NCIMB 11547, Escherichia coli [Kato 1997, Akhtar 1980, Akhtar 1987a, Botting 1988a, Botting 1988b, Botting 1992, Kato 1995a, Kato 1995b, Gulzar 1997, Gani 1999, Winkler 1967, Botting 1987, Akhtar 1987b]
- L-threo-3-methylaspartate -> mesaconate + NH3 (beta-methylaspartate); Clostridium tetanomorphum [Bright 1960]
- L-threo-3-methylaspartate -> mesaconate + NH3 (r); Clostridium tetanomorphum, Citrobacter freundii, Morganella morganii, Raoultella planticola, Citrobacter koseri, Citrobacter amalonaticus, Citrobacter amalonaticus YG1002, Citrobacter amalonaticus YG-1002, Citrobacter freundii YG-0504, Morganella morganii YG-0601, Citrobacter freundii TPU 0011, Citrobacter koseri JCM 1659, Citrobacter koseri JCM 1658, Morganella morganii NCIMB 232, Morganella morganii NCIMB 9525, Morganella morganii NCIMB 10466, Raoultella planticola IAM 1133, Bacterium cadaveris, Clostridium tetanomorphum H1 / ATCC 15920, Clostridium tetanomorphum NCIMB 11547, Escherichia coli, Citrobacter amalonaticus TPU 6323 [Kato 1997, Hanson 1972, Bright 1960, Bright 1967, Hsiang 1969, Akhtar 1980, Akhtar 1987a, Botting 1988a, Botting 1988b, Goda 1992, Botting 1992, Kato 1995a, Kato 1995b, Gulzar 1997, Kato 1998, Gani 1999, Winkler 1967, Botting 1987, Akhtar 1987b]
- L-threo-3-methylaspartate -> mesaconate + NH3 (threo-beta-methyl-L-aspartate); Clostridium tetanomorphum, Clostridium tetanomorphum H1 / ATCC 15920 [Bright 1960, Hsiang 1969, Winkler 1967]
- L-threo-3-methylaspartate <=> mesaconate + NH3; Clostridium tetanomorphum, Escherichia coli [Abidin 2018, Ni 2020]
- L-threo-3-methylaspartate <=> mesaconate + NH3 (i.e. (2S,3S)-3-methylaspartate); Clostridium tetanomorphum, Clostridium tetanomorphum H1 / ATCC 15920 [Gani 1999, Asuncion 2001]
- L-threo-3-methylaspartic acid -> mesaconate + NH3 (assay at pH 9.0, 30°C); Clostridium tetanomorphum [Raj 2009]
- maleate + NH3 -> ?; Escherichia coli [Ni 2020]
- mesaconate + (aminooxy)ethane <=> ? (mutant Q73A, conversion: 100%, yield: 61%); Clostridium tetanomorphum [PuthanVeetil 2013]
- mesaconate + (aminooxy)methane <=> ? (mutant Q73A, conversion: 99%, excess of threo isomer over erythro isomer: more than 95%); Clostridium tetanomorphum [Raj 2012b]
- mesaconate + 1-cyclopropylmethanamine <=> ? (mutant Q73A, conversion: 61%, excess of threo isomer over erythro isomer: more than 95%, enantiomeric excess: more than 99%); Clostridium tetanomorphum [Raj 2012b]
- mesaconate + 1-cyclopropylmethanamine <=> ? (mutant Q73A, conversion: 96%, yield: 28%, enantiomeric excess: more than 99%); Clostridium tetanomorphum [PuthanVeetil 2013]
- mesaconate + 2-aminoethanol <=> ? (mutant Q73A, conversion: 37%, excess of threo isomer over erythro isomer: more than 95%); Clostridium tetanomorphum [Raj 2012b]
- mesaconate + 2-methoxyethanamine <=> ? (mutant Q73A, conversion: 100%, yield: 53%); Clostridium tetanomorphum [PuthanVeetil 2013]
- mesaconate + 2-methoxyethanamine <=> ? (mutant Q73A, conversion: 60%, excess of threo isomer over erythro isomer: more than 95%); Clostridium tetanomorphum [Raj 2012b]
- mesaconate + 3-aminopropan-1-ol <=> ? (mutant Q73A, conversion: 56%, excess of threo isomer over erythro isomer: 80%); Clostridium tetanomorphum [Raj 2012b]
- mesaconate + 3-aminopropan-1-ol <=> ? (mutant Q73A, conversion: 99%, yield: 57%); Clostridium tetanomorphum [PuthanVeetil 2013]
- mesaconate + aminobutane <=> ? (mutant Q73A, conversion: 60%, excess of threo isomer over erythro isomer: more than 95%, enantiomeric excess: more than 99%); Clostridium tetanomorphum [Raj 2012b]
- mesaconate + aminobutane <=> ? (mutant Q73A, conversion: 97%, yield: 33%, enantiomeric excess: more than 99%); Clostridium tetanomorphum [PuthanVeetil 2013]
- mesaconate + aniline <=> ? (mutant Q73A, conversion: 6%, excess of threo isomer over erythro isomer: more than 95%); Clostridium tetanomorphum [Raj 2012b]
- mesaconate + cyclobutanamine <=> ? (mutant Q73A, conversion: 65%, excess of threo isomer over erythro isomer: more than 95%, enantiomeric excess: more than 99%); Clostridium tetanomorphum [Raj 2012b]
- mesaconate + cyclobutanamine <=> ? (mutant Q73A, conversion: 99%, yield: 74%, enantiomeric excess: more than 99%); Clostridium tetanomorphum [PuthanVeetil 2013]
- mesaconate + cyclohexanamine <=> ? (mutant Q73A, conversion: 21%, excess of threo isomer over erythro isomer: more than 95%); Clostridium tetanomorphum [Raj 2012b]
- mesaconate + cyclopentanamine <=> ? (mutant Q73A, conversion: 36%, excess of threo isomer over erythro isomer: more than 95%); Clostridium tetanomorphum [Raj 2012b]
- mesaconate + cyclopropanamine <=> ? (mutant Q73A, conversion: 100%, yield: 48%); Clostridium tetanomorphum [PuthanVeetil 2013]
- mesaconate + cyclopropanamine <=> ? (mutant Q73A, conversion: 75%, excess of threo isomer over erythro isomer: more than 95%); Clostridium tetanomorphum [Raj 2012b]
- mesaconate + ethanamine <=> ? (mutant Q73A, conversion: 100%, yield: 75%, enantiomeric excess: more than 99%); Clostridium tetanomorphum [PuthanVeetil 2013]
- mesaconate + ethanamine <=> ? (mutant Q73A, conversion: 51%, excess of threo isomer over erythro isomer: more than 95%, enantiomeric excess: more than 99%); Clostridium tetanomorphum [Raj 2012b]
- mesaconate + ethane-1,2-diamine <=> ? (mutant Q73A, conversion: 90%, excess of threo isomer over erythro isomer: more than 95%); Clostridium tetanomorphum [Raj 2012b]
- mesaconate + ethane-1,2-diamine <=> ? (mutant Q73A, conversion: 99%, yield: 67%); Clostridium tetanomorphum [PuthanVeetil 2013]
- mesaconate + ethylamine -> ?; Carboxydothermus hydrogenoformans [Raj 2012a]
- mesaconate + hexanamine <=> ? (mutant Q73A, conversion: 17%, excess of threo isomer over erythro isomer: more than 95%); Clostridium tetanomorphum [Raj 2012b]
- mesaconate + hydrazine -> ?; Carboxydothermus hydrogenoformans [Raj 2012a]
- mesaconate + hydroxylamine -> ?; Carboxydothermus hydrogenoformans [Raj 2012a]
- mesaconate + methanamine <=> ? (mutant Q73A, conversion: 100%, yield: 96%, enantiomeric excess: more than 99%); Clostridium tetanomorphum [PuthanVeetil 2013]
- mesaconate + methanamine <=> ? (mutant Q73A, conversion: 74%, excess of threo isomer over erythro isomer: more than 95%); Clostridium tetanomorphum [Raj 2012b]
- mesaconate + methoxylamine -> ?; Carboxydothermus hydrogenoformans [Raj 2012a]
- mesaconate + methylamine -> ?; Carboxydothermus hydrogenoformans [Raj 2012a]
- mesaconate + N-methylethane-1,2-diamine <=> ? (mutant Q73A, conversion: 80%, excess of threo isomer over erythro isomer: more than 95%); Clostridium tetanomorphum [Raj 2012b]
- mesaconate + NH3 -> ?; Carboxydothermus hydrogenoformans [Raj 2012a]
- mesaconate + NH3 <=> L-threo-3-methylaspartate; Clostridium tetanomorphum, Escherichia coli [Abidin 2018, Ni 2020]
- mesaconate + NH3 <=> L-threo-3-methylaspartate (mutant Q73A, conversion: 100%, yield: 79%, enantiomeric excess: more than 99%); Clostridium tetanomorphum [PuthanVeetil 2013]
- mesaconate + NH3 <=> L-threo-3-methylaspartate (mutant Q73A, conversion: 79%, excess of threo isomer over erythro isomer: 5%); Clostridium tetanomorphum [Raj 2012b]
- mesaconate + NH3 <=> L-threo-3-methylaspartate (wild-type: conversion 100%, mutant L384A: conversion 99%); Clostridium tetanomorphum [Raj 2012b]
- mesaconate + NH3 <=> L-threo-3-methylaspartate + L-erythro-3-methylaspartate (conversion 2h: 73% (wild-type), diastereomeric product ratio (threo:erythro) after 2h: 89:11); Clostridium tetanomorphum [Raj 2013]
- mesaconate + NH4Cl <=> methylaspartate + HCl; Escherichia coli [Lee 2007]
- mesaconate + pentanamine <=> ? (mutant Q73A, conversion: 29%, excess of threo isomer over erythro isomer: more than 95%); Clostridium tetanomorphum [Raj 2012b]
- mesaconate + pentanamine <=> ? (mutant Q73A, conversion: 91%, yield: 14%, enantiomeric excess: more than 99%); Clostridium tetanomorphum [PuthanVeetil 2013]
- mesaconate + propan-2-amine <=> ? (mutant Q73A, conversion: 8%, excess of threo isomer over erythro isomer: more than 95%, enantiomeric excess: more than 99%); Clostridium tetanomorphum [Raj 2012b]
- mesaconate + propanamine <=> ? (mutant Q73A, conversion: 53%, excess of threo isomer over erythro isomer: more than 95%, enantiomeric excess: more than 99%); Clostridium tetanomorphum [Raj 2012b]
- mesaconate + propanamine <=> ? (mutant Q73A, conversion: 99%, yield: 53%, enantiomeric excess: more than 99%); Clostridium tetanomorphum [PuthanVeetil 2013]
- mesaconate + propane-1,3-diamine <=> ? (mutant Q73A, conversion: 100%, yield: 61%); Clostridium tetanomorphum [PuthanVeetil 2013]
- mesaconate + propane-1,3-diamine <=> ? (mutant Q73A, conversion: 78%, excess of threo isomer over erythro isomer: more than 95%); Clostridium tetanomorphum [Raj 2012b]
- mesaconic acid + NH3 <=> L-threo-3-methylaspartate (assay at pH 9.0, 30°C); Clostridium tetanomorphum [Raj 2009]
- methylfumarate + NH3 -> ?; Carboxydothermus hydrogenoformans [Raj 2012a]
- N,3-dimethylaspartic acid -> methylfumarate + methylamine; Escherichia coli [Gulzar 1997]
- N-methyl-3-ethylaspartic acid -> ethylfumarate + methylamine; Escherichia coli [Gulzar 1997]
- NH3 + (2E)-2-methylbut-2-enedioate <=> (2S,3R)-3-methylaspartate (product: minor product); Fusobacterium varium [Bearne 2001]
- NH3 + (2E)-2-methylbut-2-enedioate <=> (2S,3S)-3-methylaspartate (product: major product); Fusobacterium varium [Bearne 2001]
- propylfumarate + NH3 -> ?; Carboxydothermus hydrogenoformans [Raj 2012a]

References:
[Kato 1997] Kato, Y.; Asano, Y. 3-Methylaspartate ammonia-lyase as a marker enzyme of the mesaconate pathway for (S)-glutamate fermentation in Enterobacteriaceae (1997), Arch. Microbiol., 168, 457-463.
[Hanson 1972] Hanson, K.R.; Havir, E.A. The enzymic elimination of ammonia (1972), The Enzymes, 3rd Ed. (Boyer, P. D. , ed. ), 7, 75-166.
[Bright 1960] Bright, H.J.; Ingraham, L.L. The preparation of crystalline beta-methylaspartase (1960), Biochim. Biophys. Acta, 44, 586-588.
[Bright 1967] Bright, H.J. Divalent metal activation of beta-methylaspartase. The importance of ionic radius (1967), Biochemistry, 6, 1191-1203.
[Hsiang 1969] Hsiang, M.W.; Bright, H.J. beta-methylaspartase from Clostridium tetanomorphum (1969), Methods Enzymol., 13, 347-353.
[Akhtar 1980] Akhtar, M.; Cohen, M.A.; Gani, D. Enzymic synthesis of 3-halogenoaspartic acids using beta-methylaspartase: Inhibition by 3-bromoaspartic acid (1980), J. Chem. Soc. Chem. Commun., 1986, 1290-1291.
[Akhtar 1987a] Akhtar, M.; Botting, N.P.; Cohen, M.A.; Gani, D. Enantiospecific synthesis of 3-substituted aspartic acids via enzymic amination of substituted fumaric acids (1987), Tetrahedron, 43, 5899-5908.
[Botting 1988a] Botting, N.P.; Akhtar, M.; Cohen, M.A.; Gani, D. Substrate specificity of the 3-methylaspartate ammonia-lyase reaction: Observation of differential relative reaction rates for substrate-product pairs (1988), Biochemistry, 27, 2953-2955.
[Botting 1988b] Botting, N.P.; Cohen, M.A.; Akhtar, M.; Gani, D. Primary deuterium isotope effects for the 3-methylaspartase-catalyzed deamination of (2S)-aspartic acid, (2S,3S)-3-methylaspartic acid, and (2S,3S)-3-ethylaspartic acid (1988), Biochemistry, 27, 2956-2959.
[Goda 1992] Goda, S.K.; Minton, N.P.; Botting, N.P.; Gani, D. Cloning, sequencing, and expression in Escherichia coli of the Clostridium tetanomorphum gene encoding beta-methylaspartase and characterization of the recombinant protein (1992), Biochemistry, 31, 10747-10756.
[Botting 1992] Botting, N.P.; Gani, D. Mechanism of C-3 hydrogen exchange and the elimination of ammonia in the 3-methylaspartate ammonia-lyase reaction (1992), Biochemistry, 31, 1509-1520.
[Kato 1995a] Kato, Y.; Asano, Y. 3-Methylaspartate ammonia-lyase from a facultative anaerobe, strain YG-1002 (1995), Appl. Microbiol. Biotechnol., 43, 901-907.
[Kato 1995b] Kato, Y.; Asano, Y. Purification and properties of crystalline 3-methylaspartase from two facultative anaerobes, Citrobacter sp. strain YG-0504 and Morganella morganii strain YG-0601 (1995), Biosci. Biotechnol. Biochem., 59, 93-99.
[Gulzar 1997] Gulzar, M.S.; Akhtar, M.; Gani, D. Preparation of N-substituted aspartic acids via enantiospecific conjugate addition of N-nucleophiles to fumaric acids using methylaspartase: synthetic utility and mechanistic implications (1997), J. Chem. Soc. Perkin Trans. I, 1197, 649-655.
[Kato 1998] Kato, Y.; Asano, Y. Cloning, nucleotide sequencing, and expression of the 3-methylaspartate ammonia-lyase gene from Citrobacter amalonaticus strain YG-1002 (1998), Appl. Microbiol. Biotechnol., 50, 468-474.
[Gani 1999] Gani, D.; Archer, C.H.; Botting, N.P.; Pollard, J.R. The methylaspartase reaction probed using 2H- and 15N-isotope E ects for three substrates: A flip from a concerted to a carbocationic amino-enzyme elimination mechanism upon changing the C-3 stereochemistry in the substrate from R to S (1999), Bioorg. Med. Chem., 7, 977-990.
[Winkler 1967] Winkler, M.F.; Williams, V.R. New substrates for beta-methylaspartase (1967), Biochim. Biophys. Acta, 146, 287-289.
[Botting 1987] Botting, N.P.; Akhtar, M.; Cohen, M.A.; Gani, D. Mechanism of the enzymic elimination of ammonia from 3-substituted aspartic acids by 3-methylaspartase (1987), J. Chem. Soc. Chem. Commun., 1987, 1371-1373.
[Akhtar 1987b] Akhtar, M.; Cohen, M.A.; Gani, D. Stereochemical course of the enzymic amination of chloro- and bromo acid by 3-methylaspartate ammoni-lyase (1987), Tetrahedron Lett., 28, 2413-2416.
[Asuncion 2001] Asuncion, M.; Barlow, J.N.; Pollard, J.; Staines, A.G.; McMahon, S.A.; Blankenfeldt, W.; Gani, D.; Naismith, J.H. Overexpression, purification, crystallization and data collection of 3-methylaspartase from Clostridium tetanomorphum (2001), Acta Crystallogr. Sect. D, 57, 731-733.
[Pollard 1999] Pollard, J.R.; Richardson, S.; Akhtar, M.; Lasry, P.; Neal, T.; Botting, N.P.; Gani, D. Mechanism of 3-methylaspartase probed using deuterium and solvent isotope effects and active-site directed reagents: identification of an essential cysteine residue (1999), Bioorg. Med. Chem., 7, 949-975.
[Asuncion 2002] Asuncion, M.; Blankenfeldt, W.; Barlow, J.N.; Gani, D.; Naismith, J.H. The structure of 3-methylaspartase from Clostridium tetanomorphum functions via the common enolase chemical step (2002), J. Biol. Chem., 277, 8306-8311.
[Bearne 2001] Bearne, S.L.; White, R.L.; MacDonnell, J.E.; Bahrami, S.; Gronlund, J. Purification and characterization of beta-methylaspartase from Fusobacterium varium (2001), Mol. Cell. Biochem., 221, 117-126.
[Levy 2002] Levy, C.W.; Buckley, P.A.; Sedelnikova, S.; Kato, Y.; Asano, Y.; Rice, D.W.; Baker, P.J. Insights into enzyme evolution revealed by the structure of methylaspartate ammonia lyase (2002), Structure, 10, 105-113.
[Asano 2004] Asano, Y.; Kato, Y.; Levy, C.; Baker, P.; Rice, D. Structure and Function of Amino Acid Ammonia-lyases (2004), Biocatal. Biotransform., 22, 131-138.
[Potrykus 2007] Potrykus, J.; Mahaney, B.; White, R.L.; Bearne, S.L. Proteomic investigation of glucose metabolism in the butyrate-producing gut anaerobe Fusobacterium varium (2007), Proteomics, 7, 1839-1853.
[Lee 2007] Lee, H.; Yoon, M.; Marsh, E.N. Synthesis of mono- and di-deuterated (2S,3S)-3-methylaspartic acids to facilitate measurement of intrinsic kinetic isotope effects in enzymes (2007), Tetrahedron, 63, 4663-4668.
[Raj 2009] Raj, H.; Weiner, B.; Veetil, V.P.; Reis, C.R.; Quax, W.J.; Janssen, D.B.; Feringa, B.L.; Poelarends, G.J. Alteration of the diastereoselectivity of 3-methylaspartate ammonia lyase by using structure-based mutagenesis (2009), ChemBioChem, 10, 2236-2245.
[Ramezani 2011] Ramezani, M.; Resmer, K.L.; White, R.L. Glutamate racemization and catabolism in Fusobacterium varium (2011), FEBS J., 278, 2540-2551.
[Raj 2012a] Raj, H.; Puthan Veetil, V.; Szymanski, W.; Dekker, F.J.; Quax, W.J.; Feringa, B.L.; Janssen, D.B.; Poelarends, G.J. Characterization of a thermostable methylaspartate ammonia lyase from Carboxydothermus hydrogenoformans (2012), Appl. Microbiol. Biotechnol., 94, 385-397.
[PuthanVeetil 2013] PuthanVeetil, V.; Raj, H.; DeVilliers, M.; Tepper, P.; Dekker, F.; Quax, W.; Poelarends, G. Enantioselective Synthesis of N-Substituted Aspartic Acids Using an Engineered Variant of Methylaspartate Ammonia Lyase (2013), ChemCatChem, 5, 1325-1327.
[Raj 2013] Raj, H.; Poelarends, G.J. The roles of active site residues in the catalytic mechanism of methylaspartate ammonia-lyase (2013), FEBS open bio, 3, 285-290.
[Raj 2012b] Raj, H.; Szymanski, W.; de Villiers, J.; Rozeboom, H.J.; Veetil, V.P.; Reis, C.R.; de Villiers, M.; Dekker, F.J.; de Wildeman, S.; Quax, W.J.; Thunnissen, A.M.; Feringa, B.L.; Janssen, D.B.; Poelarends, G.J. Engineering methylaspartate ammonia lyase for the asymmetric synthesis of unnatural amino acids (2012), Nat. Chem., 4, 478-484.
[Abidin 2018] Abidin, M.; Saravanan, T.; Zhang, J.; Tepper, P.; Strauss, E.; Poelarends, G. Modular enzymatic cascade synthesis of vitamin B5 and its derivatives (2018), Chemistry, 24, 17434-17438 .
[Ni 2020] Ni, Z.; Zeng, Y.; Xu, P.; Guo, Z.; Ou, X.; Peng, F.; Yang, J.; Zong, M.; Lou, W. Characterization of a novel methylaspartate ammonia lyase from E. coli O157 H7 for efficient asymmetric synthesis of unnatural amino acids (2020), ACS Sust. Chem. Eng., 8, 329-334.